Organism: Mus musculus

Ligands in cell-cell communication lists:
Selp (P-selectin): listed by Baccin 2020; most lists have ligand and receptor the other way round; membrane ligand; curators' verdict: incorrect

Receptor: Cd24a